Organism: Schistosoma japonicum (Blood fluke)

Member: Triosephosphate isomerase, gene TPI, UniProt Q27775, EC 5.3.1.1
  D-glyceraldehyde 3-phosphate = dihydroxyacetone phosphate [RHEA:18585]

Pathway: gluconeogenesis (carbohydrate biosynthesis) in Schistosoma japonicum (Blood fluke).
